Spiromesifen: biotransformation pathway (enviPath, EAWAG-SOIL)

Two major (i.e. 10% AR) metabolites were seen in the aerobic degradation tests. These were M01 (spiromesifen-enol) and M09 (4-carboxy-BSN 0546). M01 was formed relatively rapidly with peak formation of 28 – 85% AR at 7-14 DAT. Formation appears to be by the loss of the 3,3 dimethyl butanoic acid group. Formation of M09 was less extensive, with peak formation of 2.8 – 14.1% AR at 14 – 90 DAT. Other identified metabolites were M08 (maximum 6.7% AR at 30 DAT), M11 (maximum 2.3% at 62 DAT) and M15 (maximum 1.0% AR at 90 DAT). Two further metabolites, M18 and M19, were identified at low levels in an incubation with very high starting dose of parent material. Unknown compounds were generally found at low levels, although in the Ripperger and Hall 2001 study, an unknown referred to as M1 was found at 4.9% AR at day 0, but was not detected by 6 DAT. Mineralisation appeared to be quite extensive, with CO2 levels at 90-120 days of 14.3 – 70.4% AR. The extent of mineralisation appeared to be greatest from dihydrofuranone-labelled material, although lower CO2 production with the other radiolabelled positions may be related to relatively lower microbial populations in the soils used. Other volatile organic compounds were generally <0.1% AR. Unextracted radioactivity sometimes reached peak levels prior to day 120, indicating that further degradation was occurring after incorporation into unextracted residues. At 90-120 DAT, unextracted residues accounted for 13.9 – 21.4% AR.

Transformation steps:
1. CC1=CC(=C(C(=C1)C)C2=C(C3(CCCC3)OC2=O)OC(=O)CC(C)(C)C)C => CC1=CC(=C(C(=C1)C)C2=C(C3(CCCC3)OC2=O)O)C; rule bt0024-2218 SMIRKS [#6:2]-[#8:1]-[#6:6](-[#1,#6:3])=[O:7]>>[H][#8]-[#6:2].[#8-:1]-[#6:6](-[#1,#6:3])=[O:7]
2. CC1=CC(=C(C(=C1)C)C2=C(C3(CCCC3)OC2=O)O)C => CC1=CC(=CC(=C1C2=C(C3(CCCC3)OC2=O)O)C)C(=O)O
3. CC1=CC(=C(C(=C1)C)C2=C(C3(CCCC3)OC2=O)O)C => CC1=CC(=C(C(=C1)C)C2=C(C3(CCCC3)OC2=O)O)CO; rule SMIRKS [#6:1]([H])([H])([H])-[c:4](:[#6,#7,#8,#16;a:5]):[#6,#7,#8,#16;a:6]>>[#8]-[#6:1]([H])([H])-[c:4](:[#6,#7,#8,#16;a:6]):[#6,#7,#8,#16;a:5]
4. CC1=CC(=C(C(=C1)C)C2=C(C3(CCCC3)OC2=O)O)C => CC1=CC(=C(C(=C1)C)C(=O)C(=O)OC2(CCCC2)C(=O)O)C
5. CC1=CC(=C(C(=C1)C)C2=C(C3(CCCC3)OC2=O)O)C => CC1=CC(=C(C(=C1)C)C2=C(C3(CCC(C3)O)OC2=O)O)C; rule bt0242-3803 SMIRKS [H][#6;A;R1;!$([CR1]([H])([H])([#6;X4])[#6;X4]-[#7,#8]):3]([H:2])([#6;X4:5])[#6;X4:6]>>[H:2][C;R1:3]([#6;X4:5])([#6;X4:6])[#8]
6. CC1=CC(=CC(=C1C2=C(C3(CCCC3)OC2=O)O)C)C(=O)O => CO2 (C(=O)=O)
7. CC1=CC(=C(C(=C1)C)C2=C(C3(CCCC3)OC2=O)O)CO => CO2 (C(=O)=O)
8. CC1=CC(=C(C(=C1)C)C(=O)C(=O)OC2(CCCC2)C(=O)O)C => CC1=CC(=C(C(=C1)C)C(=O)C(=O)O)C; rule bt0024-2218 SMIRKS [#6:2]-[#8:1]-[#6:6](-[#1,#6:3])=[O:7]>>[H][#8]-[#6:2].[#8-:1]-[#6:6](-[#1,#6:3])=[O:7]
9. CC1=CC(=C(C(=C1)C)C2=C(C3(CCC(C3)O)OC2=O)O)C => CC1=CC(=C(C(=C1)C)C2=C(C3(CCC(=O)C3)OC2=O)O)C; rule bt0002-3673 SMIRKS [H][#8:1][#6;A;!$(CCC(O)[O-]):2]([H])([#6:5])[#6,#8:6]>>[#6:5]-[#6:2](-[#6,#8:6])=[O:1]
10. CC1=CC(=C(C(=C1)C)C(=O)C(=O)O)C => CO2 (C(=O)=O)
11. CC1=CC(=C(C(=C1)C)C2=C(C3(CCC(=O)C3)OC2=O)O)C => CO2 (C(=O)=O)